Glycogen synthase kinase homolog Rim11 regulates lipid synthesis through the phosphorylation of Pah1 phosphatidate phosphatase in yeast
Glycogen synthase kinase homolog Rim11 regulates lipid synthesis through the phosphorylation of Pah1 phosphatidate phosphatase in yeast. Shoily Khondker, et al. J Biol Chem. 2022 Aug;298(8):102221. PMC9352556, F1

Model for localization and regulation of Pah1 by phosphorylation and dephosphorylation. Unphosphorylated Pah1 in the cytosol is unstable but stabilized through its phosphorylation by multiple protein kinases. The phosphorylated Pah1 translocates to the nuclear/ER membrane through its recruitment and dephosphorylation by the Nem1-Spo7 protein phosphatase complex. Dephosphorylated Pah1, which is associated with the membrane, catalyzes the conversion of phosphatidate (PA) to diacylglycerol (DAG) for the synthesis of triacylglycerol (TAG) stored in lipid droplets. Dephosphorylated Pah1 or PKC-phosphorylated Pah1 lacking phosphorylation by Pho85-Pho80/Cdc28-cyclin B is susceptible to degradation by the proteasome (indicated by the dashed line arrows and ellipse). The phosphatidate phosphatase substrate PA is also converted to CDP-DAG for the synthesis of the membrane phospholipids phosphatidylserine, phosphatidylethanolamine, phosphatidylcholine, phosphatidylinositol, phosphatidylglycerol, and cardiolipin. The phosphatidate phosphatase product DAG is also used for the synthesis of phosphatidylcholine and phosphatidylethanolamine via the Kennedy pathway. Further details for the yeast phospholipid synthetic pathways can be found elsewhere (, , , , ).
